MNXR113228: UDP-4-amino-4,6-dideoxy-N-acetyl-beta-L-altrosamine:2-oxoglutarate aminotransferase

Reaction: 2-oxoglutarate + UDP-4-amino-4,6-dideoxy-N-acetyl-beta-L-altrosamine = UDP-2-acetamido-2,6-dideoxy-beta-L-arabino-hex-4-ulose + L-glutamate
Mass and charge balanced.
Compounds:
- 2-oxoglutarate (MNXM1368744; chebi:16810), C5H4O5, charge -2, SMILES O=C([O-])CCC(=O)C(=O)[O-]
- UDP-4-amino-4,6-dideoxy-N-acetyl-beta-L-altrosamine (MNXM4126; chebi:63389), C17H27N4O15P2, charge -1, SMILES CC(=O)N[C@H]1[C@@H](OP(=O)([O-])OP(=O)([O-])OC[C@H]2O[C@@H](N3C=CC(=O)NC3=O)[C@H](O)[C@@H]2O)O[C@@H](C)[C@H]([NH3+])[C@@H]1O
- UDP-2-acetamido-2,6-dideoxy-beta-L-arabino-hex-4-ulose (MNXM1784; chebi:60101), C17H23N3O16P2, charge -2, SMILES CC(=O)N[C@H]1[C@@H](OP(=O)([O-])OP(=O)([O-])OC[C@H]2O[C@@H](N3C=CC(=O)NC3=O)[C@H](O)[C@@H]2O)O[C@@H](C)C(=O)[C@@H]1O
- L-glutamate (MNXM741173; chebi:29985), C5H8NO4, charge -1, SMILES [NH3+][C@@H](CCC(=O)[O-])C(=O)[O-]
EC numbers: 2.6.1.92 (UDP-4-amino-4,6-dideoxy-N-acetyl-beta-L-altrosamine transaminase)

The same reaction in each source database:
- KEGG R09825 (UDP-4-amino-4,6-dideoxy-N-acetyl-beta-L-altrosamine:2-oxoglutarate aminotransferase): UDP-4-amino-4,6-dideoxy-N-acetyl-beta-L-altrosamine + 2-Oxoglutarate <=> UDP-2-acetamido-2,6-dideoxy-beta-L-arabino-hexos-4-ulose + L-Glutamate
- MetaCyc RXN-9999: UDP-4-amino-4,6-dideoxy-N-acetyl-beta-L-altrosamine + 2-oxoglutarate <=> UDP-2-acetamido-2,6-dideoxy-beta-L-arabino-hex-4-ulose + L-glutamate
- Rhea 31767: UDP-4-amino-4,6-dideoxy-N-acetyl-beta-L-altrosamine + 2-oxoglutarate = UDP-2-acetamido-2,6-dideoxy-beta-L-arabino-hex-4-ulose + L-glutamate
- ModelSEED rxn16666 (UDP-4-amino-4,6-dideoxy-N-acetyl-beta-L-altrosamine:2-oxoglutarate aminotransferase; PseC; R09825; UDP-4-amino-4,6-dideoxy-L-N-acetyl-beta-L-altrosamine transaminase; UDP-4-amino-4,6-dideoxy-L-N-acetyl-beta-L-altrosamine:2-oxoglutarate aminotransferase): 2-Oxoglutarate + UDP-4-amino-4,6-dideoxy-N-acetyl-beta-L-altrosamine = L-Glutamate + UDP-2-acetamido-2,6-dideoxy-beta-L-arabino-hexos-4-ulose
